Organism: Mus musculus
Source: miRTarBase
Content: experimentally tested microRNA to target interactions; genes are those of the organism named

Weak evidence from HITS-CLIP, PMID 19536157 (1):
Unc5b

Weak evidence from HITS-CLIP, PMID 21258322 (92):
A830018L16Rik, Abl2, Acat1, Adarb1, Angel2, Arhgap23, Asxl2, AY074887, Btc, Btrc, Ca5b, Camk4, Cd300a, Cdc14b, Cds2, Chek2, Chic1, Chrnb4, Cntn2, Cxcl11, Depdc5, Diaph2, Dixdc1, Dkc1, Eif4g2,
Elf1, Emc8, Ercc4, F2r, Fbxl3, Gabpb2, Gad2, Glyctk, Gm14325, Gm14326, Gm14430, Gm14434, Grap, Grm1, H2-T3, Heatr6, Hyal1, Ifngr2, Kcnk6, Kcnn1, Kif5b, Lrp2bp, Magt1, Map3k12, Mau2,
Mc1r, Mettl21e, Mlh3, Mob4, Mpp7, Mpv17, Mrpl19, Nav1, Nfic, Nol10, Npy1r, Ogdh, Pbxip1, Pik3c2a, Pkd2, Pla2g2d, Ppp2r3d, Pwwp2a, Rab27b, Rabif, Rhag, Rprd1a, Sdad1, Slc25a39, Slc6a2,
Ssr1, Stxbp4, Tet1, Tmem245, Tmem38b, Tmlhe, Tns4, Tprkb, Usp45, Ybey, Zfp488, Zfp607b, Zfp811, Zfp866, Zfp882, Zfp970, Zfyve27

Weak evidence from HITS-CLIP, PMID 23142080 (2):
Bicd2, Sorcs3

Weak evidence from HITS-CLIP, PMID 25083871 (5):
Col4a5, Cycs, Gpr12, Ing5, Zfp568

microRNA: mmu-miR-5127
